Pathway figure: Novel Modified Styrene-Based Microspheres for Enhancing the Performance of Drilling Fluids at High Temperatures
Paper: Novel Modified Styrene-Based Microspheres for Enhancing the Performance of Drilling Fluids at High Temperatures. Xianfa Zhang, et al. Gels. 2023 Sep;9(9):763. PMC10529902, F14

Caption: Synthesis pathway of SST.
